Schematic representation showing that B‐arrestin2 (ARRB2) negatively regulated NOD2 signalling pathway through the association with TRAF6 in cerebral ischaemia/reperfusion injury
β‐arrestin 2 negatively regulates NOD2 signalling pathway through association with TRAF6 in microglia after cerebral ischaemia/reperfusion injury. Lin Chen, et al. J Cell Mol Med. 2019 May;23(5):3325-3335. PMC6484299, F7

Schematic representation showing that β‐arrestin2 (ARRB2) negatively regulated NOD2 signalling pathway through the association with TRAF6 in cerebral ischaemia/reperfusion injury. MDP stimulation promoted the formation of ARRB2/TRAF6 complex which suppressed NF‐κB/COX‐2/MMP‐9 signalling

Automatic matches of the figure's words to Homo sapiens gene names (unchecked): ARRB2, TRAF6, MMP9, NOD2
